Kinase: WNK4 (WNK lysine deficient protein kinase 4)
Species: Homo sapiens
Database: PhosphoSitePlus kinase-substrate dataset
Notation: residue and position, then seven residues on each side, with modifiable residues in lower case

Substrates (3):
- CLDN7 (claudin 7): S206 RsYPksNsskEyV__ (in vitro)
- SLC12A3 (solute carrier family 12 member 3): T50 SHLtHSStFCMRtFG in AA_permease_N (in vivo); T46 SSHPSHLtHSStFCM in AA_permease_N (in vivo); T55 SStFCMRtFGYNtID in AA_permease_N (in vivo)
- WNK4 (WNK lysine deficient protein kinase 4): S335 kRAsFAKsVIGTPEF in Pkinase (in vivo)
